Pathway figure: Illustration of the preparation and therapeutic mechanism of the GM/Hes@lipo "hydrogel dam" for mitigating the "inflammatory flood" during IVDD
Paper: Notch signaling-targeted biomimetic hydrogel constructs an anti-inflammatory “flood-control” system to alleviate pyroptosis for intervertebral disc degeneration treatment. Rui Zhang, et al. Mater Today Bio. 2026 Jun;38(NA). PMC13254983, S1
Candidate Homo sapiens genes, from OCR of the figure and alias matching: RRBP1, HES1, HES2, HES3, HES4, HES5, HES6, HES7, MMP13, ADAMTS5, ACAN, NLRP3, GSDMD, IL4, IL10, IL1A, IL1B, IL6, NOTCH1

Caption: Illustration of the preparation and therapeutic mechanism of the GM/Hes@lipo "hydrogel dam" for mitigating the "inflammatory flood" during IVDD. To combat the persistent inflammatory microenvironment in the degenerated discs, a biomimetic strategy was developed. By embedding the bioactive liposomes, Hes@lipo, into a gelatin methacryloyl‌ (GM) scaffold, the nanocomposite hydrogel dam ensures prolonged drug exposureto activate the Notch signaling pathway, thereby reducing inflammatory responses and inhibiting ECM degradation, protecting intervertebral disc from degeneration
